Pathway figure: Phosphatidylcholine-Derived Lipid Mediators: The Crosstalk Between Cancer Cells and Immune Cells
Paper: Phosphatidylcholine-Derived Lipid Mediators: The Crosstalk Between Cancer Cells and Immune Cells. Renata de Freitas Saito, et al. Front Immunol. 2022;13:768606. PMC8889569, F4
Automatic matches of the figure's words to Homo sapiens gene names (unchecked): LPA, LPAR1, LPAR3, LPAR5, LPAR6, LPAR4, LPAR2, MTOR
Automatic matches of the figure's words to Mus musculus gene names (unchecked): Paf, Lpar1, Lpar3, Lpar5, Lpar6, Lpar4, Lpar2, Mtor

Caption: Lipid mediators generated by phosphatidylcholine (PtdCho) turnover that contribute to therapy resistance. PtdCho is hydrolyzed by phospholipase A2 (PLA2), resulting in the production of lysophosphatidylcholine (lyso-PC) and arachidonic acid (AA). The COX2 enzymes catalyze the conversion of AA to prostaglandin E2 (PGE2), and lyso-PC acetyltransferases (LPCATs) convert lyso-PC into platelet-activating factor (PAF). Alternatively, lyso-PC can be hydrolyzed by autotaxin (ATX) and generate lysophosphatidic acid (LPA). These three lipid mediators, PGE2, PAF, and LPA, are secreted and bind to their cognate receptors EP1-4, PAFR, and LPAR1-6, respectively, promoting cancer cell proliferation, survival, and migration. PtdCho is also hydrolyzed by phosphatidylcholine phospholipase C (PC-PLC) and D (PC-PLD), generating diacylglycerol (DAG) and phosphatidic acid (PA). DAG activates the protein kinase C (PKC) pathway, and PA is crucial for mTOR activity, promoting cancer cell proliferation and survival. All these catabolic products of PtdCho have been involved in therapy resistance. Created with BioRender.com.
